Select mechanisms of HER2-targeted resistance
Targeting HER2-positive breast cancer: advances and future directions. Sandra M. Swain, et al. Nat Rev Drug Discov. 2023;22(2):101-126. PMC9640784, F2

a, Mutations and/or alterations in the HER family of receptors that lead to activation of downstream signalling pathways. (1) Mutations in HER2 leading to P13K–AKT and RAS–MAPK pathway activation. (2) Co-occuring mutations in HER2 and HER3 leading to PI3K–AKT pathway activation. b, Loss of HER2 extracellular domain in cells overexpressing p95HER2 receptor. Masking of the trastuzumab-binding site on HER2 owing to overexpression of mucin 4 (MUC4) and CD44–polymeric hyaluronan complex. (3) p95HER2 overexpression. (4) MUC4 overexpression and CD44–polymeric hyaluronan complex. c, Activation of compensatory pathways. (5) Mutations in HER2 promote MEK–ERK signalling, which activates CDK2 kinase. (6) PIK3CA mutations lead to P13K–AKT pathway activation. (7) Cyclin D1 gene overexpression leads to resistance to anti-HER2 therapies. d, Heterogeneous expression of the HER2 receptor in tumours leads to decreased sensitivity to HER2-targeted therapies that are dependent on overexpression of HER2. ER, oestrogen receptor.

Possible Homo sapiens genes, matched automatically to the figure's text: MTOR, CDK2, CDK4, CDK6, CCND1, MUC4, CD44
